Increase, Inflammation leads to Increase, Cell death
Key event relationship 3764, AOP-Wiki
Upstream event: Increase, Inflammation
Downstream event: Increase, Cell death

Part of:
- DNA adduct formation leading to kidney failure (AOP 472)